Organism: Bacillus subtilis 168
Source: SubtiWiki

Genes in order:
1. asnB (BSU_30540): asparagine synthetase (glutamine-hydrolysing)
2. ytnA

Operon: asnB to ytnA operon
